A lipid-related gene of Homo sapiens (LIPID MAPS Proteome Database).

Summary: This gene is a member of the endothelial differentiation, G-protein-coupled (EDG)) receptor gene family. EDG receptors bind lysophospholipids or lysosphingolipids as ligands, and are involved in cell signalling in many different cell types. This EDG receptor gene is intronless and is specifically expressed in the lymphoid tissue. [provided by RefSeq, Jul 2008]
Function: Receptor for the lysosphingolipid sphingosine 1- phosphate (S1P). S1P is a bioactive lysophospholipid that elicits diverse physiological effect on most types of cells and tissues. May be involved in cell migration processes that are specific for lymphocytes. {ECO
Similarity: Belongs to the G-protein coupled receptor 1 family.
Subcellular Location: Cell membrane; Multi-pass membrane protein.
Tissue Specificity: Specifically expressed in fetal and adult lymphoid and hematopoietic tissue as well as in lung. Considerable level of expression in adult and fetal spleen as well as adult peripheral leukocytes and lung. Lower expression in adult thymus, lymph node, bone marrow, and appendix as well as in fetal liver, thymus, and lung.
KEGG pathways: FoxO signaling pathway
Reactome pathways: G alpha (i) signalling events; Lysosphingolipid and LPA receptors
GO function: G-protein coupled receptor activity (TAS); lipid binding (TAS); sphingosine-1-phosphate receptor activity (IEA)
GO process: activation of phospholipase C activity (TAS); adenylate cyclase-activating G-protein coupled receptor signaling pathway (IEA); G-protein coupled receptor signaling pathway (TAS); immune response (TAS); positive regulation of cytosolic calcium ion concentration (TAS)
GO component: integral component of plasma membrane (TAS); plasma membrane (TAS)
Domains: EDG-6 sphingosine 1-phosphate receptor; G protein-coupled receptor, rhodopsin-like; GPCR, rhodopsin-like, 7TM; Sphingosine 1-phosphate receptor

Name of this entry: S1PR4, sphingosine-1-phosphate receptor 4 (Homo sapiens).